DUSP21 (Homo sapiens): relations recorded in HumanCyc
The pairs below are inferred automatically from reactions and complexes. Any citations are for those, not for the pair itself.

DUSP21 catalyses a step that precedes the step catalysed by GALNT1 [PMID 7592619, 8690719]; GALNT10; GALNT11; GALNT12; GALNT13; GALNT14; GALNT15; GALNT16; GALNT17; GALNT18; GALNT2; GALNT3; GALNT4; GALNT5; GALNT6; GALNT7; GALNT8; GALNT9; GALNTL6; OGT [PMID 2137449]; SELENOO [PMID 30270044]; TPST1 [PMID 9501187]; TPST2.